Pathway: protein lipoylation via endogenous pathway
Organism: Buchnera aphidicola subsp. Cinara cedri (strain Cc)

Class: Protein modification

Sub-pathway: protein N(6)-(lipoyl)lysine from octanoyl-[acyl-carrier-protein]
Step 2 of 2: Lipoyl synthase, gene lipA (BCc_170), UniProt Q057Q7, EC 2.8.1.8
  [[Fe-S] cluster scaffold protein carrying a second [4Fe-4S](2+) cluster] + N(6)-octanoyl-L-lysyl-[protein] + 2 oxidized [2Fe-2S]-[ferredoxin] + 2 S-adenosyl-L-methionine + 4 H(+) = [[Fe-S] cluster scaffold protein] + N(6)-[(R)-dihydrolipoyl]-L-lysyl-[protein] + 4 Fe(3+) + 2 hydrogen sulfide + 2 5'-deoxyadenosine + 2 L-methionine + 2 reduced [2Fe-2S]-[ferredoxin] [RHEA:16585]
  Cofactors: [4Fe-4S] cluster
  Location: Cytoplasm
  Evidence for the pathway: by sequence model
